Curated chemical-gene interactions, Comparative Toxicogenomics Database
Organism: Homo sapiens

Interactions in context:
- the compound inhibits the reaction [ABCB11 protein results in increased transport of Taurodeoxycholic Acid] (PMID 35101544)

Compound: kansuinin A (MeSH C104302)
